One subsystem of iS_1188, a genome-scale metabolic model of Shigella flexneri 2a str. 2457T: 151 reactions and 126 genes.

- N-acetylmuramate 6-phosphate + H2O -> N-Acetyl-D-glucosamine 6-phosphate + D-Lactate in the cytosol. N-acetylmuramate 6-phosphate hydrolase (EC 4.2.1.126), encoded by yfeU.
- N-Acetyl-D-glucosamine 6-phosphate + H2O -> Acetate + D-Glucosamine 6-phosphate in the cytosol. N-acetylglucosamine-6-phosphate deacetylase (EC 3.5.1.25), encoded by nagA.
- D-Glucosamine 6-phosphate + H2O -> D-Fructose 6-phosphate + Ammonium in the cytosol. Glucosamine-6-phosphate deaminase (EC 3.5.99.6), encoded by nagB.
- D-Fructose 6-phosphate + H2O -> D-Fructose + Phosphate in the cytosol. D-fructose 6-phosphate phosphatase, encoded by S0815.
- ATP + D-Fructose -> ADP + D-Fructose 6-phosphate + H+ in the cytosol. Hexokinase (D-fructose:ATP) (EC 2.7.1.1, 2.7.1.4), encoded by yajF.
- D-Mannitol 1-phosphate + NAD+ <-> D-Fructose 6-phosphate + H+ + NADH in the cytosol. Mannitol-1-phosphate 5-dehydrogenase (EC 1.1.1.17), encoded by mtlD.
- D-Mannose 6-phosphate <-> D-Fructose 6-phosphate in the cytosol. Mannose-6-phosphate isomerase (EC 5.3.1.8), encoded by manA.
- NAD+ + D-Sorbitol 6-phosphate <-> D-Fructose 6-phosphate + H+ + NADH in the cytosol. Sorbitol-6-phosphate dehydrogenase (EC 1.1.1.140), encoded by srlD.
- N-Acetyl-D-mannosamine 6-phosphate <-> N-Acetyl-D-glucosamine 6-phosphate in the cytosol. N-acetylmannosamine 6-phosphate epimerase (EC 5.1.3.9), encoded by yhcJ.
- D-Ribulose 5-phosphate <-> D-Arabinose 5-phosphate in the cytosol. Arabinose-5-phosphate isomerase (EC 5.3.1.13), encoded by yrbH or gutQ.
- N-Acetylneuraminate -> N-Acetyl-D-mannosamine + Pyruvate in the cytosol. N-Acetylneuraminate lyase (EC 4.1.3.3), encoded by nanA.
- N-Acetyl-D-mannosamine + ATP -> N-Acetyl-D-mannosamine 6-phosphate + ADP + H+ in the cytosol. N-acetyl-D-mannosamine kinase (EC 2.7.1.60), encoded by yhcI.
- 1,4-alpha-D-glucan -> Maltohexaose in the cytosol. Alpha-amylase, encoded by amyA.
- Maltose + Maltohexaose -> D-Glucose + Maltoheptaose in the cytosol. Amylomaltase (maltohexaose) (EC 2.4.1.25), encoded by malQ.
- Acetyl-CoA + D-Glucose <-> 6-Acetyl-D-glucose + CoA in the cytosol. D-glucose O-acetyltransferase (EC 2.3.1.79), encoded by maa.
- H2O + Maltoheptaose -> D-Glucose + Maltohexaose in the cytosol. Maltodextrin glucosidase (maltoheptaose) (EC 3.2.1.20), encoded by malZ.
- Maltohexaose + Phosphate <-> D-Glucose 1-phosphate + Maltopentaose in the cytosol. Maltodextrin phosphorylase (maltohexaose) (EC 2.4.1.1), encoded by malP.
- Maltopentaose + Phosphate <-> D-Glucose 1-phosphate + Maltotetraose in the cytosol. Maltodextrin phosphorylase (maltopentaose) (EC 2.4.1.1), encoded by malP.
- Maltoheptaose + Phosphate <-> D-Glucose 1-phosphate + Maltohexaose in the cytosol. Maltodextrin phosphorylase (maltoheptaose) (EC 2.4.1.1), encoded by malP.
- D-Glucose 1-phosphate <-> D-Glucose 6-phosphate in the cytosol. Phosphoglucomutase (EC 5.4.2.2, 5.4.2.8, 5.4.2.5), encoded by yqaB or pgm.
- Fructoselysine Phosphate + H2O <-> D-Glucose 6-phosphate + L-Lysine in the cytosol. Fructoselysine phosphate deglycase, encoded by yhfN.
- Alpha-D-Galactose 1-phosphate + UDPglucose <-> D-Glucose 1-phosphate + UDPgalactose in the cytosol. UDPglucose--hexose-1-phosphate uridylyltransferase (EC 2.7.7.12), encoded by galT.
- UDPglucose <-> UDPgalactose in the cytosol. UDPglucose 4-epimerase (EC 5.1.3.2), encoded by galE.
- H2O + Maltohexaose -> D-Glucose + Maltopentaose in the cytosol. Maltodextrin glucosidase (maltohexaose) (EC 3.2.1.20), encoded by malZ.
- Maltose + Maltopentaose -> D-Glucose + Maltohexaose in the cytosol. Amylomaltase (maltopentaose) (EC 2.4.1.25), encoded by malQ.
- H2O + Maltopentaose -> D-Glucose + Maltotetraose in the cytosol. Maltodextrin glucosidase (maltopentaose) (EC 3.2.1.20, 3.2.1.74), encoded by malZ.
- Maltose + Maltotetraose -> D-Glucose + Maltopentaose in the cytosol. Amylomaltase (maltotetraose) (EC 2.4.1.25), encoded by malQ.
- H2O + Maltotetraose -> D-Glucose + Maltotriose in the cytosol. Maltodextrin glucosidase (maltotetraose), encoded by malZ.
- Maltose + Maltotriose -> D-Glucose + Maltotetraose in the cytosol. Amylomaltase (maltotriose) (EC 2.4.1.25), encoded by malQ.
- H2O + Maltotriose -> D-Glucose + Maltose in the cytosol. Maltodextrin glucosidase (maltotriose) (EC 3.2.1.20), encoded by malZ.
- Acetyl-CoA + Maltose <-> Acetyl-maltose + CoA in the cytosol. Maltose O-acetyltransferase (EC 2.3.1.79), encoded by maa.
- 1,4-alpha-D-glucan -> Maltohexaose in the periplasm. Alpha-amylase (periplasm), encoded by malS.
- Arbutin 6-phosphate + H2O -> D-Glucose 6-phosphate + Hydroquinone in the cytosol. Arbutin 6-phosphate glucohydrolase (EC 3.2.1.86), encoded by bglA.
- Adenosine + H2O -> Adenine + D-Ribose in the cytosol. Adenosine hydrolase (EC 3.2.2.8, 3.2.2.7, 3.2.2.1), encoded by yaaF.
- ATP + D-Ribose -> ADP + H+ + Alpha-D-Ribose 5-phosphate in the cytosol. Ribokinase (EC 2.7.1.15), encoded by rbsK.
- Alpha-D-Ribose 1-phosphate <-> Alpha-D-Ribose 5-phosphate in the cytosol. Phosphopentomutase (EC 5.4.2.7, 5.4.2.2), encoded by yhfW or deoB.
- H2O + Alpha-D-Ribose 5-phosphate -> Phosphate + D-Ribose in the cytosol. Ribose 5-phosphate phosphatase, encoded by S0815.
- H2O + NADP+ + Propanal -> 2 H+ + NADPH + Propionate (n-C3:0) in the cytosol. Aldehyde dehydrogenase (propanal, NADP), encoded by aldB.
- ADP + Propanoyl phosphate <-> ATP + Propionate (n-C3:0) in the cytosol. Propionate kinase (EC 2.7.2.15), encoded by tdcD.
- Butanal + H2O + NAD+ -> Butyrate (n-C4:0) + 2 H+ + NADH in the cytosol. Aldehyde dehydrogenase (butanal, NAD), no gene assigned.
- Allantoate + 2 H2O + 2 H+ -> CO2 + 2 Ammonium + (-)-Ureidoglycolate in the cytosol. Allantoate amidohydrolase (EC 3.5.3.9), encoded by ylbB.
- D-Altronate -> 2-Dehydro-3-deoxy-D-gluconate + H2O in the cytosol. Altronate hydrolase (EC 4.2.1.7), encoded by uxaA.
- 2-Dehydro-3-deoxy-D-gluconate + ATP -> 2-Dehydro-3-deoxy-D-gluconate 6-phosphate + ADP + H+ in the cytosol. 2-dehydro-3-deoxygluconokinase (EC 2.7.1.45, 2.7.1.178), encoded by kdgK.
- L-Arabinose <-> L-Ribulose in the cytosol. L-arabinose isomerase (EC 5.3.1.4, 5.3.1.5), encoded by araA.
- ATP + L-Ribulose -> ADP + H+ + L-Ribulose 5-phosphate in the cytosol. L-ribulokinase (L-ribulose) (EC 2.7.1.16), encoded by araB.
- L-Ribulose 5-phosphate <-> D-Xylulose 5-phosphate in the cytosol. L-ribulose-phosphate 4-epimerase (EC 5.1.3.4), encoded by sgaE or araD.
- L-ascorbate-6-phosphate + H2O -> 3-keto-L-gulonate-6-phosphate + H+ in the cytosol. L-ascorbate 6-phosphate lactonase (EC 3.1.1.-), encoded by yjfR.
- 3-keto-L-gulonate-6-phosphate + H+ -> CO2 + L-Xylulose 5-phosphate in the cytosol. 3-keto-L-gulonate 6-phosphate decarboxylase (EC 4.1.1.85), encoded by sgaH.
- L-Xylulose 5-phosphate -> L-Ribulose 5-phosphate in the cytosol. L-xylulose 5-phosphate 3-epimerase (EC 5.-.-.-, 5.1.3.22), encoded by sgaU.
- Dihydroxyacetone + Phosphoenolpyruvate -> Dihydroxyacetone phosphate + Pyruvate in the cytosol. Dihydroxyacetone phosphotransferase (EC 2.7.1.121), encoded by S1287 and S1286 and ycgC and ptsH and ptsI.
- L-Fuculose 1-phosphate <-> Dihydroxyacetone phosphate + L-Lactaldehyde in the cytosol. L-fuculose 1-phosphate aldolase (EC 4.1.2.17), encoded by fucA.
- Glycerol 3-phosphate + NADP+ <-> Dihydroxyacetone phosphate + H+ + NADPH in the cytosol. Glycerol-3-phosphate dehydrogenase (NADP) (EC 1.1.1.94), encoded by gpsA.
- L-Rhamnulose 1-phosphate <-> Dihydroxyacetone phosphate + L-Lactaldehyde in the cytosol. Rhamnulose-1-phosphate aldolase (EC 4.1.2.19), encoded by rhaD.
- D-Tagatose 1,6-biphosphate <-> Dihydroxyacetone phosphate + Glyceraldehyde 3-phosphate in the cytosol. Tagatose-bisphosphate aldolase (EC 4.1.2.40), encoded by gatZ and gatY.
- H2O + L-Lactaldehyde + NAD+ -> 2 H+ + L-Lactate + NADH in the cytosol. Lactaldehyde dehydrogenase (EC 1.2.1.22), encoded by aldA.
- H+ + L-Lactaldehyde + NADH <-> (S)-Propane-1,2-diol + NAD+ in the cytosol. Lacaldehyde reductase (S-propane-1,2-diol forming) (EC 1.1.1.77), encoded by fucO.
- Cytidine + H2O -> Cytosine + D-Ribose in the cytosol. Cytidine hydrolase (EC 3.2.2.3, 3.2.2.8), encoded by yeiK or ybeK or yaaF.
- Cis-3-(3-carboxyethenyl)-3,5-cyclohexadiene-1,2-diol + NAD+ -> 2,3-dihydroxicinnamic acid + H+ + NADH in the cytosol. 2,3-dihydroxycinnamate dehydrogenase (EC 1.3.1.87), encoded by hcaB.
- Cis-3-(3-carboxyethyl)-3,5-cyclohexadiene-1,2-diol + NAD+ -> 3-(2,3-Dihydroxyphenyl)propanoate + H+ + NADH in the cytosol. 2,3-dihydroxyphenylpropionate dehydrogenase (EC 1.3.1.87), encoded by hcaB.
- 6,7-Dihydropteridine + 3 H+ + NADPH -> NADP+ + 5,6,7,8-tetrahydropteridine in the cytosol. Dihydropteridine reductase (EC 1.5.1.34), encoded by nfnB. Closed in the default model.
- 6,7-Dihydropteridine + 3 H+ + NADH -> NAD+ + 5,6,7,8-tetrahydropteridine in the cytosol. Dihydropteridine reductase (NADH) (EC 1.5.1.34), encoded by nfnB. Closed in the default model.
- 2,5-diketo-D-gluconate + H+ + NADPH -> 2-Dehydro-L-gulonate + NADP+ in the cytosol. 2,5-diketo-D-gluconate reductase, encoded by yafB or yqhE.
- 2-Dehydro-L-gulonate + H+ + NADH -> D-Gluconate + NAD+ in the cytosol. 2-Dehydro-L-gulonate reductase to gluconate (NADH), encoded by yiaE.
- ATP + D-Gluconate -> 6-Phospho-D-gluconate + ADP + H+ in the cytosol. Gluconokinase (EC 2.7.1.12), encoded by gntK.
- 2-Dehydro-L-gulonate + H+ + NADPH -> D-Gluconate + NADP+ in the cytosol. 2-Dehydro-L-gulonate reductase to gluconate (NADPH), encoded by yiaE.
- 2-Dehydro-L-gulonate + H+ + NADH -> L-Idonate + NAD+ in the cytosol. 2-dehydro-L-gulonate reductase (NADH), encoded by yiaE.
- 2-Dehydro-L-gulonate + H+ + NADPH -> L-Idonate + NADP+ in the cytosol. 2-dehydro-L-gulonate reductase (NADPH), encoded by yiaE.
- 2,5-diketo-D-gluconate + H+ + NADH -> 5-Dehydro-D-gluconate + NAD+ in the cytosol. 2,5-diketo-D-gluconate reductase (NADH), encoded by yiaE.
- 2,5-diketo-D-gluconate + H+ + NADPH -> 5-Dehydro-D-gluconate + NADP+ in the cytosol. 2,5-diketo-D-gluconate reductase (NADPH) (EC 1.1.1.215), encoded by yiaE.
- Diacetylchitobiose-6-phosphate + H2O -> N-Acetyl-D-glucosamine 6-phosphate + N-Acetyl-D-glucosamine in the cytosol. Diacetylchitobiose-6-phosphate hydrolase, encoded by celF.
- 2,3-Dioxo-L-gulonate + H+ + NADH -> 3-Dehydro-L-gulonate + NAD+ in the cytosol. 2,3 dioxo-L-gulonate reductase (EC 1.1.1.130), encoded by yiaK.
- D-tartrate -> H2O + Oxaloacetate in the cytosol. D(-)-tartrate dehydratase (EC 4.2.1.81), encoded by fumA.
- L-Fucose <-> L-fuculose in the cytosol. L-fucose isomerase (EC 5.3.1.3), encoded by fucI.
- Glycerol 2-phosphate + H2O -> Glycerol + Phosphate in the cytosol. Glycerol-2-phosphate phosphatase (EC 3.1.3.19), encoded by suhB.
- ATP + Glycerol -> ADP + Glycerol 3-phosphate + H+ in the cytosol. Glycerol kinase (EC 2.7.1.30), encoded by glpK.
- Glycerol 3-phosphate + H2O -> Glycerol + Phosphate in the cytosol. Glycerol-3-phosphatase (EC 3.1.3.2, 3.1.3.21), encoded by S0815.
- Glycerol 2-phosphate + H2O -> Glycerol + Phosphate in the periplasm. Glycerol 2-phosphate phosphatase (periplasmic) (EC 3.1.3.19), encoded by aphA.
- D-Galactarate -> 5-Dehydro-4-deoxy-D-glucarate + H2O in the cytosol. Galactarate dehydratase (EC 4.2.1.42), encoded by yhaG.
- 5-Dehydro-4-deoxy-D-glucarate -> 2-Hydroxy-3-oxopropanoate + Pyruvate in the cytosol. 5-dehydro-4-deoxyglucarate aldolase (EC 4.1.2.20), encoded by garL.
- Hydroxypyruvate <-> 2-Hydroxy-3-oxopropanoate in the cytosol. Hydroxypyruvate isomerase (EC 5.3.1.22), encoded by gip.
- 2-Hydroxy-3-oxopropanoate + H+ + NADH <-> (R)-Glycerate + NAD+ in the cytosol. Tartronate semialdehyde reductase (EC 1.1.1.60), encoded by yhaE.
- D-Galactonate -> 2-Dehydro-3-deoxy-D-galactonate + H2O in the cytosol. Galactonate dehydratase (EC 4.2.1.140, 4.2.1.6), encoded by dgoD.
- 2-Dehydro-3-deoxy-D-galactonate + ATP -> 2-Dehydro-3-deoxy-D-galactonate 6-phosphate + ADP + H+ in the cytosol. 2-dehydro-3-deoxygalactonokinase (EC 2.7.1.58, 2.7.1.178), encoded by dgoK.
- Beta D-Galactose -> D-Galactose in the periplasm. Aldose-1-epimerase (EC 5.1.3.3), encoded by galM.
- H2O + Melibiose -> D-Galactose + D-Glucose in the cytosol. A-galactosidase (melibiose) (EC 3.2.1.22), encoded by melA.
- ATP + D-Galactose <-> ADP + Alpha-D-Galactose 1-phosphate + H+ in the cytosol. Galactokinase (EC 2.7.1.6), encoded by wcaK or galK.
- ATP + D-Fructose 1-phosphate -> ADP + D-Fructose 1,6-bisphosphate + H+ in the cytosol. Fructose-1-phosphate kinase (EC 2.7.1.56), encoded by fruK.
- Psicoselysine <-> Fructoselysine in the cytosol. Fructoselysine 3-epimerase, encoded by yhfP.
- ATP + Fructoselysine -> ADP + Fructoselysine Phosphate + H+ in the cytosol. Fructoselysine Kinase, encoded by yhfQ.
- D-Glucuronate <-> D-Fructuronate in the cytosol. Glucuronate isomerase (D-glucuronate) (EC 5.3.1.12), encoded by uxaC.
- D-Mannonate + NAD+ <-> D-Fructuronate + H+ + NADH in the cytosol. Mannonate oxidoreductase (EC 1.1.1.57), encoded by uxuB.
- D-Galacturonate <-> D-Tagaturonate in the cytosol. Glucuronate isomerase (D-galacturonate) (EC 5.3.1.12), encoded by uxaC.
- D-Altronate + NAD+ <-> H+ + NADH + D-Tagaturonate in the cytosol. Tagaturonate reductase (EC 1.1.1.58), encoded by uxaB.
- H+ + Hydroxypyruvate + NADH -> (R)-Glycerate + NAD+ in the cytosol. Hydroxypyruvate reductase (NADH) (EC 1.1.1.26, 1.1.1.29, 1.1.1.81), encoded by ghrA or yiaE.
- H+ + Hydroxypyruvate + NADPH -> (R)-Glycerate + NADP+ in the cytosol. Hydroxypyruvate reductase (NADPH) (EC 1.1.1.79, 1.1.1.81), encoded by ghrA or yiaE.
- H2O + Lactose -> D-Galactose + D-Glucose in the periplasm. B-galactosidase (EC 3.2.1.23, 3.2.1.108), encoded by bglX.
- D-Glucarate -> 5-Dehydro-4-deoxy-D-glucarate + H2O in the cytosol. Glucarate dehydratase (EC 4.2.1.40), encoded by ygcY or ygcX.
- L-Lyxose -> L-Xylulose in the cytosol. Lyxose isomerase (EC 5.3.1.-), encoded by rhaA.
- ATP + L-Xylulose -> ADP + H+ + L-Xylulose 5-phosphate in the cytosol. L-xylulokinase (EC 2.7.1.53), encoded by araB.
- Cis-2-Methylaconitate + H2O <-> Methylisocitrate in the cytosol. 2-methylisocitrate dehydratase (EC 4.2.1.99), encoded by acnB.
- H2O + 2(alpha-D-Mannosyl-6-phosphate)-D-glycerate -> (R)-Glycerate + D-Mannose 6-phosphate in the cytosol. 2-O-alpha-mannosyl-6-phosphate-D-glycerate hydrolase (EC 3.2.1.170), encoded by ybgG.
- H2O + D-Mannose 6-phosphate -> D-Mannose + Phosphate in the cytosol. Mannose 6-phosphate phosphatase, encoded by S0815.
- ATP + D-Mannose -> ADP + H+ + D-Mannose 6-phosphate in the cytosol. Hexokinase (D-mannose:ATP) (EC 2.7.1.1, 2.7.1.7), no gene assigned.
- D-Mannose 1-phosphate <-> D-Mannose 6-phosphate in the cytosol. Phosphomannomutase (EC 5.4.2.8), encoded by cpsG.
- D-Mannonate -> 2-Dehydro-3-deoxy-D-gluconate + H2O in the cytosol. D-mannonate hydrolyase (EC 4.2.1.8), encoded by uxuA.
- Galactitol 1-phosphate + NAD+ <-> H+ + NADH + D-Tagatose 6-phosphate in the cytosol. Galactitol-1-phosphate dehydrogenase (EC 1.1.1.251), encoded by gatD.
- ATP + D-Tagatose 6-phosphate -> ADP + H+ + D-Tagatose 1,6-biphosphate in the cytosol. Phosphofructokinase (EC 2.7.1.11, 2.7.1.144, 2.7.1.56), encoded by pfkA.
- 2-Phosphoglycolate + H2O -> Glycolate + Phosphate in the cytosol. Phosphoglycolate phosphatase (EC 3.1.3.18), encoded by gph.
- 6 H2O + Myo-Inositol hexakisphosphate -> Myo-Inositol + 6 Phosphate in the periplasm. Phytase (periplasm), encoded by appA.
- 2-Deoxy-D-ribose 1-phosphate <-> 2-Deoxy-D-ribose 5-phosphate in the cytosol. Phosphopentomutase 2 (deoxyribose) (EC 5.4.2.7), encoded by deoB.
- 2-Deoxy-D-ribose 5-phosphate -> Acetaldehyde + Glyceraldehyde 3-phosphate in the cytosol. Deoxyribose-phosphate aldolase (EC 4.1.2.4), encoded by deoC.
- Acetaldehyde + H2O + NAD+ -> Acetate + 2 H+ + NADH in the cytosol. Aldehyde dehydrogenase (acetaldehyde, NAD) (EC 1.2.1.3, 1.2.1.5), encoded by aldH.
- Acetaldehyde + H2O + NADP+ -> Acetate + 2 H+ + NADPH in the cytosol. Aldehyde dehydrogenase (acetaldehyde, NADP) (EC 1.2.1.4, 1.2.1.-, 1.2.1.5), encoded by aldB.
- ATP + Alpha-D-Ribose 1-phosphate -> ADP + H+ + D-Ribose 1,5-bisphosphate in the cytosol. Ribose 1-phosphokinase, no gene assigned.
- H2O + Alpha-D-Ribose 5-phosphate -> Phosphate + D-Ribose in the periplasm. Ribose 5-phosphate phosphatase, encoded by aphA.
- L-Rhamnose <-> L-Rhamnulose in the cytosol. L-rhamnose isomerase (EC 5.3.1.14), encoded by rhaA.
- ATP + L-Rhamnulose -> ADP + H+ + L-Rhamnulose 1-phosphate in the cytosol. Rhamnulokinase (EC 2.7.1.5), encoded by rhaB.
- 2-Oxobutanoate + CoA -> Formate + Propanoyl-CoA in the cytosol. 2-Oxobutanoate formate lyase (EC 2.3.1.54), encoded by ((pflA and pflB) and yfiD) or (pflA and pflB) or (pflA and tdcE).
- Formyl-CoA(4-) + Oxalate <-> Formate + Oxalyl-CoA in the cytosol. Formyl-CoA Transferase (EC 2.8.3.16), encoded by S2578.
- H+ + Oxalyl-CoA -> CO2 + Formyl-CoA(4-) in the cytosol. Oxalyl-CoA decarboxylase (EC 4.1.1.8), encoded by S2577.
- Phosphate + Propanoyl-CoA -> CoA + Propanoyl phosphate in the cytosol. Phosphate acetyltransferase (EC 2.3.1.8, 2.3.1.222), encoded by pta.
- Propanoyl-CoA + Succinate -> Propionate (n-C3:0) + Succinyl-CoA in the cytosol. Propanoyl-CoA: succinate CoA-transferase (EC 2.8.3.1), encoded by scpC.
- Succinyl-CoA -> (S)-Methylmalonyl-CoA in the cytosol. Methylmalonyl-CoA mutase, encoded by sbm.
- H+ + (S)-Methylmalonyl-CoA -> CO2 + Propanoyl-CoA in the cytosol. Methylmalonyl-CoA decarboxylase (EC 4.1.1.9, 4.1.1.41), encoded by ygfG.
- Succinyl-CoA -> (R)-Methylmalonyl-CoA in the cytosol. Methylmalonyl-CoA mutase (EC 5.4.99.2), encoded by sbm.
- L-tartrate -> H2O + Oxaloacetate in the cytosol. L(+)-tartrate dehydratase (EC 4.2.1.32), encoded by ttdA and ttdB.
- 2-Oxoglutarate + O2 + Taurine -> Aminoacetaldehyde + CO2 + H+ + Sulfite + Succinate in the cytosol. Taurine dioxygenase (EC 1.14.11.17), encoded by tauD.
- H2O + Alpha,alpha'-Trehalose 6-phosphate -> D-Glucose 6-phosphate + D-Glucose in the cytosol. Trehalose-6-phosphate hydrolase (EC 3.2.1.93, 3.2.1.122), encoded by treC.
- H2O + Alpha,alpha'-Trehalose 6-phosphate -> Phosphate + Trehalose in the cytosol. Trehalose-phosphatase (EC 3.1.3.12), encoded by otsB.
- H2O + Trehalose -> 2 D-Glucose in the cytosol. Alpha,alpha-trehalase (EC 3.2.1.28), encoded by treF.
- H2O + Trehalose -> 2 D-Glucose in the periplasm. Alpha,alpha-trehalase (periplasm) (EC 3.2.1.28), encoded by treA.
- H2O + UDPglucose -> D-Glucose 1-phosphate + 2 H+ + UMP in the periplasm. UDPglucose pyrophosphohydrolase (EC 3.6.1.8, 3.6.1.45, 3.6.1.9), encoded by ushA.
- H2O + UDP-D-glucuronate -> D-Glucuronate 1-phosphate + 2 H+ + UMP in the periplasm. UDP-D-glucuronate pyrophosphohydrolase (periplasm), encoded by ushA.
- D-Glucuronate 1-phosphate + H2O -> D-Glucuronate + Phosphate in the periplasm. Glucuronate 1-phosphate phosphatase (periplasm), no gene assigned.
- H2O + UDP-N-acetyl-D-galactosamine -> N-Acetyl-D-galactosamine 1-phosphate + 2 H+ + UMP in the periplasm. UDP-N-acetyl-D-galactosamine pyrophosphohydrolase (periplasm) (EC 3.6.1.45), encoded by ushA.
- N-Acetyl-D-galactosamine 1-phosphate + H2O -> N-Acetyl-D-galactosamine + Phosphate in the periplasm. N-acetyl-D-galactosamine 1-phosphatase (periplasm) (EC 3.1.3.10), no gene assigned.
- H2O + UDP-N-acetyl-D-glucosamine -> N-Acetyl-D-glucosamine 1-phosphate + 2 H+ + UMP in the periplasm. UDP-N-acetyl-D-glucosamine pyrophosphohydrolase (periplasm) (EC 3.6.1.45), encoded by ushA.
- N-Acetyl-D-glucosamine 1-phosphate + H2O -> N-Acetyl-D-glucosamine + Phosphate in the periplasm. N-acetyl-D-glucosamine 1-phosphatase (periplasm) (EC 3.1.3.10), no gene assigned.
- H2O + Uridine -> D-Ribose + Uracil in the cytosol. Uridine hydrolase (EC 3.2.2.3), encoded by yeiK or ybeK or yaaF.
- H2O + UDPgalactose -> Alpha-D-Galactose 1-phosphate + 2 H+ + UMP in the periplasm. UDPgalactose pyrophosphohydrolase (EC 3.6.1.45), encoded by ushA.
- Alpha-D-Galactose 1-phosphate + H2O -> D-Galactose + Phosphate in the periplasm. D-galactose 1-phosphatase (EC 3.1.3.94), encoded by agp.
- ATP + D-Xylulose -> ADP + H+ + D-Xylulose 5-phosphate in the cytosol. Xylulokinase (EC 2.7.1.17), encoded by araB or xylB.
- ATP + D-Tagatose-1-phosphate -> ADP + H+ + D-Tagatose 1,6-biphosphate in the cytosol. D Tagatose 1 phosphate kinase, encoded by pfkB.
- H2O + 2-Oxopent-4-enoate -> 4-Hydroxy-2-oxopentanoate in the cytosol. 2-oxopent-4-enoate hydratase (EC 4.2.1.80), encoded by hpaH.
- H2O + Sucrose -> D-Fructose + D-Glucose in the cytosol. Sucrose hydrolyzing enzyme (EC 3.2.1.26, 3.2.1.10, 2.4.1.9, 2.4.1.10, 3.2.1.48, 3.2.1.20, 2.4.1.4), encoded by S2470.
- Chitobiose-6-phosphate + H2O -> N-Acetyl-D-glucosamine 6-phosphate + N-Acetyl-D-glucosamine in the cytosol. Chitobiose-6-phosphate hydrolase, encoded by celF. Closed in the default model.
- 2-Hydroxyhepta-2-4-dienedioate + H2O -> 2,4-Dihydroxyhept-2-enedioate in the cytosol. 2hh24dd hydratase, encoded by hpaH.
- Gamma-glutamyl-gamma-butyraldehyde + H2O + NADP+ <-> Gamma-glutamyl-gamma aminobutyric acid + 2 H+ + NADPH in the cytosol. Gamma-glutamyl-gamma aminobutyric acid dehydrogenase (EC 1.2.1.-), encoded by aldH.
- Gamma-glutamyl-gamma aminobutyric acid + H2O -> 4-Aminobutanoate + L-Glutamate in the cytosol. Gamma-glutamyl-gamma-aminobutyric acid hydrolase (EC 3.5.1.94), encoded by ycjL.
- ATP + L-Glutamate + Putrescine -> ADP + Gamma-glutamyl-putrescine + H+ + Phosphate in the cytosol. Gamma glutamyl putrescine synthase (EC 6.3.1.11), encoded by S1384.
- Gamma-glutamyl-putrescine + H2O + O2 -> Gamma-glutamyl-gamma-butyraldehyde + Hydrogen peroxide + Ammonium in the cytosol. Gamma glutamyl putrescine oxidase, encoded by ordL.

Genes: yiaE, yfeU, yrbH, gutQ, nanA, amyA, malS, bglA, aldH, yaaF, aldB, ylbB, uxaA, nagA, malQ, yhcJ, yhcI, araA, yjfR, S1287, S1286, ycgC, ptsH, ptsI, yeiK, ybeK, hcaB, nfnB, yafB, yqhE, celF, yiaK, dgoK, deoC, kdgK, fumA, S0815, fucI, fucA, suhB, aphA, gpsA, nagB, agp, S2578, yhaG, dgoD, wcaK, galK, galM, melA, fruK, yhfN, yhfP, yhfQ, uxaC, glpK, gntK, yajF, gip, ghrA, ycjL, sgaH, ordL, S1384, bglX, aldA, fucO, maa, garL, ygcY, ygcX, rhaA, mtlD, manA, acnB, uxuB, ybgG, malZ, malP, ygfG, sbm, uxuA, gatD, S2577, gph, yqaB, pgm, appA, pfkA, cpsG, tdcD, pta, scpC, yhfW, deoB, rbsK, araB, sgaE, araD, srlD, rhaB, rhaD, pflA, pflB, yfiD, tdcE, uxaB, ttdA, ttdB, tauD, gatZ, gatY, treC, otsB, treF, treA, yhaE, ushA, galT, galE, sgaU, xylB, pfkB, hpaH, S2470

Subsystem: Alternate Carbon Metabolism